Organism: Homo sapiens

Ligands in cell-cell communication lists:
- TNF (Tumor necrosis factor): listed by EMBRACE (via LIANA), LRdb, OmniPath ligrecextra, Ramilowski 2015, iTALK; putative
- Phlorizin: listed by MetaLinksDB; metabolite inhibition; score 918

Receptor: SLC5A11
Protein name: Sodium/myo-inositol cotransporter 2